Free Radicals
organism not stated, Comparative Toxicogenomics Database, MeSH D005609

Effects on cell and tissue processes:
- [Plant Extracts binds to Free Radicals] which results in increased removal of superoxide radicals (PMID 26785345)
- [Plant Extracts binds to Free Radicals] which results in increased sequestering of iron ion (PMID 26785345)
- [[Plant Extracts binds to Free Radicals] which results in increased sequestering of iron ion] results in decreased abundance of [Iron binds to Ferrozine] (PMID 26785345)
